Triphenylene
KEGG compound C19541

## Properties
Formula: C18H12
Exact mass: 228.0939
Mol weight: 228.29

## Cross-references
CAS: 217-59-4
PubChem: 124490213
